Drug group: SLCO1B1 inducer
KEGG drug group DG02911

[Class]
* Transporter inducer

[Members]
* D11040  Apalutamide (JAN/INN)  <JP/US>
